CMP-3-deoxy-D-manno-octulosonate biosynthesis in Klebsiella variicola (strain 342) (Klebsiella pneumoniae)

Class: Nucleotide-sugar biosynthesis

Sub-pathway: CMP-3-deoxy-D-manno-octulosonate from 3-deoxy-D-manno-octulosonate and CTP
Step 1 of 1: 3-deoxy-manno-octulosonate cytidylyltransferase, gene kdsB (KPK_3614), UniProt B5XY79, EC 2.7.7.38
  3-deoxy-alpha-D-manno-oct-2-ulosonate + CTP = CMP-3-deoxy-beta-D-manno-octulosonate + diphosphate [RHEA:23448]
  Location: Cytoplasm
  Evidence for the pathway: by sequence model
